# Cu-processing system ATP-binding protein
KEGG ortholog K19340
Symbol: nosF

## Pathways
  ABC transporters (map02010)

## Genes in model organisms
  Pseudomonas aeruginosa PAO1: nosF
